A KEGG ortholog group

Functional classification:
KEGG Orthology (KO) > Brite Hierarchies > Protein families: genetic information processing > Transcription factors
Transcription factors > Prokaryotic type > Helix-turn-helix > AraC family

The ortholog described above: AraC family transcriptional regulator, transcriptional activator FtrA
KEGG ortholog K13633
Symbol: ftrA

Cross-references:
COG: COG4977

References:
Crosson S et al. Conserved modular design of an oxygen sensory/signaling network with species-specific output. Proc Natl Acad Sci U S A 102:8018-23 (2005) PMID:15911751 [Caulobacter]
